GDP-N-acetyl-α-D-perosamine biosynthesis

Organisms with evidence: Escherichia coli str. K-12 substr. MG1655, Pseudomonas aeruginosa, Streptomyces sp. FR-008, Vibrio cholerae O1, Arabidopsis thaliana, Aggregatibacter actinomycetemcomitans, Aneurinibacillus thermoaerophilus
Source: MetaCyc
The source copy stores no step order; order and directions below are inferred from shared metabolites.

Steps:
1. GDP-α-D-mannose => GDP-4-dehydro-α-D-rhamnose + H2O (EC 4.2.1.47; GDPMANDEHYDRA-RXN)
   enzyme: GDP-mannose 4,6-dehydratase [Escherichia coli], encoded by gmd (b2053); cofactors: NADP+; activated by Mg2+, Ca2+; inhibited by GDP-L-fucose (competitive), p-chloromercuriphenylsulfonate, GDP-α-D-glucose; located in cytosol
   enzyme: GDP-D-mannose dehydratase, gene not recorded; cofactors: NADP+
   enzyme: GDP-D-mannose 4,6-dehydratase [Pseudomonas aeruginosa], encoded by gmd (PA5453); cofactors: NAD(P)H
   enzyme: GDP-mannose 4,6-dehydratase [Streptomyces sp. FR-008], encoded by fscMIII (Q6W5P5)
   enzyme: GDP-D-mannose 4,6-dehydratase [Vibrio cholerae], encoded by rfbD (VC_0243)
   enzyme: GDP-mannose 4,6-dehydratase [Arabidopsis thaliana], encoded by MUR1 (At3g51160); cofactors: NADPH
   enzyme: GDP-α-D-mannose 4,6-dehydratase [Aggregatibacter actinomycetemcomitans], encoded by gmd (Q9JRN5)
   enzyme: GDP-mannose 4,6-dehydratase [Aneurinibacillus thermoaerophilus], encoded by gmd
2. GDP-4-dehydro-α-D-rhamnose + L-glutamate <=> GDP-α-D-perosamine + 2-oxoglutarate (EC 2.6.1.102; RXN-8953)
   enzyme: GDP-4-dehydro-6-deoxy-D-mannose-4-aminotransferase [Vibrio cholerae], encoded by rfbE (Q06953); cofactors: pyridoxal 5'-phosphate; activated by Mg2+ (allosteric)
3. acetyl-CoA + GDP-α-D-perosamine => coenzyme A + GDP-4-acetamido-4-amino-4,6-dideoxy-α-D-mannose + H+ (EC 2.3.1.227; RXN-14698)
   enzyme: GDP-perosamine N-acetyltransferase, gene not recorded

Genes (5): gmd, fscMIII, rfbD, MUR1, rfbE

Identifier: PWY-8225
Synonyms: GDP-N-acetyl-α-D-perosamine biosynthesis
Pathway class: GDP-sugar Biosynthesis
Expected taxonomic range: Bacteria
Key reactions: GDP-perosamine N-acetyltransferase
